Organism: Homo sapiens
Type: enzyme
EC: 3.1.3.95, 3.1.3.-, 3.1.3.36
Location: Cytoplasm
General function: Cell cycle control, cell division, chromosome partitioning
Specific function: Inositol 5-phosphatase which has a role in clathrin-mediated endocytosis.
Domains: Exo_endo_phos (PF03372), DUF1866 (PF08952), Syja_N (PF02383)

Reactions
1-phosphatidyl-1D-myo-inositol 4,5-bisphosphate + Water = 1-phosphatidyl-1D-myo-inositol 4-phosphate + Phosphate (experimental data)
1-Phosphatidyl-D-myo-inositol 4,5-bisphosphate + Water = 1-Phosphatidyl-1D-myo-inositol 4-phosphate + Phosphate (experimental data; R04404)

Pathways
Inositol phosphate metabolism (map00562); Joubert syndrome (SMP00582); Phosphatidylinositol Phosphate Metabolism (SMP00463); Phosphatidylinositol signaling system (map04070)

Associated metabolites
Phosphate; Water

Gene Ontology
Biological process: small molecule metabolic process; response to retinoic acid; brain development; response to cytokine stimulus; learning; phosphatidylinositol phosphorylation; inositol phosphate dephosphorylation; synaptic vesicle uncoating; synaptic vesicle priming; synaptic vesicle endocytosis; positive regulation of gliogenesis; phosphatidylinositol biosynthetic process; positive regulation of receptor-mediated endocytosis; phosphatidylinositol dephosphorylation
Cellular component: cytosol; membrane coat
Function: binding; phosphatidylinositol bisphosphate phosphatase activity; hydrolase activity, acting on ester bonds; catalytic activity; hydrolase activity; phosphoric ester hydrolase activity; phosphatase activity; nucleic acid binding; phosphatidylinositol-4,5-bisphosphate 5-phosphatase activity; inositol or phosphatidylinositol phosphatase activity; rna binding
Molecular function: inositol-polyphosphate 5-phosphatase activity; phosphatidylinositol-4,5-bisphosphate 5-phosphatase activity; nucleotide binding; RNA binding
Process: metabolic process; cellular metabolic process; phosphorus metabolic process; phosphate metabolic process; dephosphorylation

References
PMID 15489334, PMID 18669648, PMID 19690332, PMID 19413330, PMID 12168954, PMID 10830953, PMID 10048485, PMID 9428629, PMID 10542231

Protein: Synaptojanin-1 (gene SYNJ1, UniProt O43426, HMDBP01573, locus 21q22.2); also called Synaptic inositol-1,4,5-trisphosphate 5-phosphatase 1, Synaptic inositol 1,4,5-trisphosphate 5-phosphatase 1